Pyridoxal 5'-phosphate biosynthesis in Macrococcoides caseolyticum (strain JCSC5402) (Macrococcus caseolyticus)

Class: Cofactor biosynthesis

Member: Pyridoxal 5'-phosphate synthase subunit PdxS, gene pdxS (MCCL_1893), UniProt B9E8T2, EC 4.3.3.6
  aldehydo-D-ribose 5-phosphate + D-glyceraldehyde 3-phosphate + L-glutamine = pyridoxal 5'-phosphate + L-glutamate + phosphate + 3 H2O + H(+) [RHEA:31507]
  Evidence for the pathway: by sequence model
